Curated chemical-gene interactions, Comparative Toxicogenomics Database
Organism: Homo sapiens

Interactions in context:
- COMT protein results in increased methylation of the compound (PMID 11160877)

Compound: 5-hydroxydopamine (MeSH C027802)
